5-phospho-alpha-D-ribose 1-diphosphate biosynthesis in Dickeya zeae (strain Ech586) (Dickeya dadantii (strain Ech586))

Class: Metabolic intermediate biosynthesis

Sub-pathway: 5-phospho-alpha-D-ribose 1-diphosphate from D-ribose 5-phosphate (route II)
Step 3 of 3: Ribose 1,5-bisphosphate phosphokinase PhnN, gene phnN (Dd586_2592), UniProt D2C357, EC 2.7.4.23
  alpha-D-ribose 1,5-bisphosphate + ATP = 5-phospho-alpha-D-ribose 1-diphosphate + ADP [RHEA:20109]
  Function: Catalyzes the phosphorylation of ribose 1,5-bisphosphate to 5-phospho-D-ribosyl alpha-1-diphosphate (PRPP).
  Evidence for the pathway: by sequence model
